Equation: an aliphatic sulfonate + 4 oxidized [4Fe-4S]-[ferredoxin] + 2 H2O = 4 reduced [4Fe-4S]-[ferredoxin] + a carboxylate + sulfite + 6 H(+)
Left side:
- an aliphatic sulfonate [aliphatic sulfonate oxoanion]: CHEBI:231625; formula CH2O3SR, charge -1; SMILES *CS(=O)(=O)[O-]
- 4 x oxidized [4Fe-4S]-[ferredoxin]: GENERIC:18797; reactive part [4Fe-4S](2+) cluster (CHEBI:33722)
- 2 x H2O [water]: CHEBI:15377; formula H2O, charge 0; SMILES O
Right side:
- 4 x reduced [4Fe-4S]-[ferredoxin]: GENERIC:18798; reactive part [4Fe-4S](1+) cluster (CHEBI:33723)
- a carboxylate [carboxylic acid anion]: CHEBI:29067; formula CO2R, charge -1; SMILES [1*]C(=O)[O-]
- sulfite: CHEBI:17359; formula O3S, charge -2; SMILES O=S([O-])[O-]
- 6 x H(+) [hydron]: CHEBI:15378; formula H, charge 1; SMILES [H+]
Reaction SMILES (left to right): *CS(=O)(=O)[O-].[SH]12[Fe]3[SH]4[Fe]1[SH]1[Fe+]2[SH]3[Fe+]41.[SH]12[Fe]3[SH]4[Fe]1[SH]1[Fe+]2[SH]3[Fe+]41.[SH]12[Fe]3[SH]4[Fe]1[SH]1[Fe+]2[SH]3[Fe+]41.[SH]12[Fe]3[SH]4[Fe]1[SH]1[Fe+]2[SH]3[Fe+]41.[H]O[H].[H]O[H]>>[SH]12[Fe]3[SH]4[Fe]1[SH]1[Fe]2[SH]3[Fe+]41.[SH]12[Fe]3[SH]4[Fe]1[SH]1[Fe]2[SH]3[Fe+]41.[SH]12[Fe]3[SH]4[Fe]1[SH]1[Fe]2[SH]3[Fe+]41.[SH]12[Fe]3[SH]4[Fe]1[SH]1[Fe]2[SH]3[Fe+]41.[1*]C(=O)[O-].O=S([O-])[O-].[H+].[H+].[H+].[H+].[H+].[H+]
Status: approved, chemically balanced.
General form of 1 reaction(s):
- 4 oxidized [4Fe-4S]-[ferredoxin] + taurine + 2 H2O = 4 reduced [4Fe-4S]-[ferredoxin] + sulfite + glycine + 6 H(+) (RHEA:80087)

Enzymes curated in Swiss-Prot (1 proteins, 1 organisms):
- Pyrococcus furiosus (strain ATCC 43587 / DSM 3638 / JCM 8422 / Vc1): wor5 (E7FHH1; experimental; PMID:16199576, PMID:36269456)

Literature: PMID:36269456

Enzyme classification: EC 1.97.1.13, aliphatic sulfonate oxidoreductase
Cross-references: MetaCyc RXN-24525; KEGG R13387
Comment: Multi-step reaction: RHEA:80647 and RHEA:80651
Rhea entry RHEA:80643.
